Alpha-ribazole biosynthesis in Mycobacterium tuberculosis (strain ATCC 25177 / H37Ra)

Class: Nucleoside biosynthesis

Sub-pathway: alpha-ribazole from 5,6-dimethylbenzimidazole
Step 1 of 2: Nicotinate-nucleotide--dimethylbenzimidazole phosphoribosyltransferase, gene cobT (MRA_2223), UniProt A5U4N5, EC 2.4.2.21
  5,6-dimethylbenzimidazole + nicotinate beta-D-ribonucleotide = alpha-ribazole 5'-phosphate + nicotinate + H(+) [RHEA:11196]
  Function: Catalyzes the synthesis of alpha-ribazole-5'-phosphate from nicotinate mononucleotide (NAMN) and 5,6-dimethylbenzimidazole (DMB).
  Evidence for the pathway: by sequence model
